Ortholog: baculoviral IAP repeat-containing protein 2/3
KEGG ortholog K16060
Symbol: BIRC2_3

## Pathways
  Platinum drug resistance (map01524)
  NF-kappa B signaling pathway (map04064)
  Ubiquitin mediated proteolysis (map04120)
  Apoptosis (map04210)
  Apoptosis - multiple species (map04215)
  Necroptosis (map04217)
  Hippo signaling pathway (map04390)
  Focal adhesion (map04510)
  NOD-like receptor signaling pathway (map04621)
  Toll and Imd signaling pathway (map04624)
  TNF signaling pathway (map04668)
  Salmonella infection (map05132)
  Toxoplasmosis (map05145)
  Herpes simplex virus 1 infection (map05168)
  Pathways in cancer (map05200)
  Transcriptional misregulation in cancer (map05202)
  Small cell lung cancer (map05222)

## Functional classification
  KEGG Orthology (KO) > Brite Hierarchies > Protein families: metabolism > Peptidases and inhibitors
  KEGG Orthology (KO) > Brite Hierarchies > Protein families: genetic information processing > Ubiquitin system
  Peptidases and inhibitors > Peptidase inhibitors > Family I32: IAP family
  Ubiquitin system > Ubiquitin ligases (E3) > Single Ring-finger type E3 > Other single Ring-finger type E3

## Genes in model organisms
  Homo sapiens (human): BIRC2, BIRC3
  Mus musculus (house mouse): Birc3, Birc2
  Drosophila melanogaster (fruit fly): Diap2
  Rattus norvegicus (rat): Birc2, Birc3
  Danio rerio (zebrafish): birc2

## Cross-references
  GO: 0043027

## References
  Uren AG et al. Cloning and expression of apoptosis inhibitory protein homologs that function to inhibit apoptosis and/or bind tumor necrosis factor receptor-associated factors. Proc Natl Acad Sci U S A 93:4974-8 (1996) PMID:8643514
  Dubrez-Daloz L et al. IAPs: more than just inhibitors of apoptosis proteins. Cell Cycle 7:1036-46 (2008) doi:10.4161/cc.7.8.5783
